Purine and Pyrimidine Biosynthesis in Escherichia coli LF82
Subsystem of iLF82_1304, a genome-scale metabolic model of Escherichia coli LF82. It holds 26 reactions and 22 genes.

1. Phosphoribosylaminoimidazole carboxylase (mutase rxn) (AIRC3), EC 5.4.99.18
   5-amino-1-(5-phospho-D-ribosyl)imidazole-4-carboxylate <-> 5-phosphoribosyl-5-carboxyaminoimidazole  (cytosol)
   Genes: purE [LF82_1777]

2. Aspartate carbamoyltransferase (ASPCT), EC 2.1.3.2
   L-Aspartate + Carbamoyl phosphate -> N-Carbamoyl-L-aspartate + H+ + Phosphate  (cytosol)
   Genes: (pyri [LF82_1798] and pyrB [LF82_1791]) or pyrB [LF82_1791]

3. Dihydroorotase (DHORTS), EC 3.5.2.3
   (S)-Dihydroorotate + H2O <-> N-Carbamoyl-L-aspartate + H+  (cytosol)
   Genes: pyrC [LF82_1792]

4. CTP synthase (glutamine) (CTPS2), EC 6.3.4.2
   ATP + L-Glutamine + H2O + UTP -> ADP + CTP + L-Glutamate + 2 H+ + Phosphate  (cytosol)
   Genes: pyrG [LF82_1796]

5. Dihydoorotic acid dehydrogenase (quinone8) (DHORD2)
   (S)-Dihydroorotate + Ubiquinone-8 -> Orotate + Ubiquinol-8  (cytosol)
   Genes: pyrD [LF82_1793]

6. Orotate phosphoribosyltransferase (ORPT), EC 2.4.2.10
   Orotidine 5'-phosphate + Diphosphate <-> Orotate + 5-Phospho-alpha-D-ribose 1-diphosphate  (cytosol)
   Genes: pyrE [LF82_1794]

7. Glutamine phosphoribosyldiphosphate amidotransferase (GLUPRT), EC 2.4.2.14
   L-Glutamine + H2O + 5-Phospho-alpha-D-ribose 1-diphosphate -> L-Glutamate + Diphosphate + 5-Phospho-beta-D-ribosylamine  (cytosol)
   Genes: purF [LF82_1778]

8. Phosphoribosylglycinamide synthase (PRAGSr), EC 6.3.4.13
   ATP + Glycine + 5-Phospho-beta-D-ribosylamine <-> ADP + N1-(5-Phospho-D-ribosyl)glycinamide + H+ + Phosphate  (cytosol)
   Genes: purD [LF82_1776]

9. Phosphoribosylglycinamide formyltransferase (GARFT), EC 2.1.2.2
   10-Formyltetrahydrofolate + N1-(5-Phospho-D-ribosyl)glycinamide <-> N2-Formyl-N1-(5-phospho-D-ribosyl)glycinamide + H+ + 5,6,7,8-Tetrahydrofolate  (cytosol)
   Genes: purN [LF82_1783]

10. Phosphoribosylformylglycinamidine synthase (PRFGS), EC 6.3.5.3
   ATP + N2-Formyl-N1-(5-phospho-D-ribosyl)glycinamide + L-Glutamine + H2O -> ADP + 2-(Formamido)-N1-(5-phospho-D-ribosyl)acetamidine + L-Glutamate + H+ + Phosphate  (cytosol)
   Genes: purL [LF82_1781]

11. Phosphoribosylaminoimidazole synthase (PRAIS), EC 6.3.3.1
   ATP + 2-(Formamido)-N1-(5-phospho-D-ribosyl)acetamidine -> ADP + 5-amino-1-(5-phospho-D-ribosyl)imidazole + 2 H+ + Phosphate  (cytosol)
   Genes: purM [LF82_1782]

12. Phosphoribosylaminoimidazole carboxylase (AIRC2), EC 6.3.4.18
   5-amino-1-(5-phospho-D-ribosyl)imidazole + ATP + Bicarbonate -> 5-phosphoribosyl-5-carboxyaminoimidazole + ADP + H+ + Phosphate  (cytosol)
   Genes: purK [LF82_1780]

13. Phosphoribosylaminoimidazolecarboxamide formyltransferase (AICART), EC 2.1.2.3
   10-Formyltetrahydrofolate + 5-Amino-1-(5-Phospho-D-ribosyl)imidazole-4-carboxamide <-> 5-Formamido-1-(5-phospho-D-ribosyl)imidazole-4-carboxamide + 5,6,7,8-Tetrahydrofolate  (cytosol)
   Genes: purH [LF82_1779]

14. IMP cyclohydrolase (IMPC), EC 2.1.2.3, 3.5.4.10
   H2O + IMP <-> 5-Formamido-1-(5-phospho-D-ribosyl)imidazole-4-carboxamide  (cytosol)
   Genes: purH [LF82_1779]

15. GAR transformylase-T (GART), EC 2.1.2.-
   ATP + Formate + N1-(5-Phospho-D-ribosyl)glycinamide -> ADP + N2-Formyl-N1-(5-phospho-D-ribosyl)glycinamide + H+ + Phosphate  (cytosol)
   Genes: purT [LF82_1785]

16. Dihydroorotic acid (menaquinone-8) (DHORD5)
   (S)-Dihydroorotate + Menaquinone 8 -> Menaquinol 8 + Orotate  (cytosol)
   Genes: pyrD [LF82_1793]

17. Orotidine-5'-phosphate decarboxylase (OMPDC), EC 4.1.1.23
   H+ + Orotidine 5'-phosphate -> CO2 + UMP  (cytosol)
   Genes: pyrF [LF82_1795]

18. Phosphoribosylaminoimidazolesuccinocarboxamide synthase (PRASCSi_copy1), EC 6.3.2.6
   5-amino-1-(5-phospho-D-ribosyl)imidazole-4-carboxylate + L-Aspartate + ATP -> (S)-2-[5-Amino-1-(5-phospho-D-ribosyl)imidazole-4-carboxamido]succinate + ADP + H+ + Phosphate  (cytosol)
   Genes: purC [LF82_1775]

19. Adenylosuccinate lyase (ADSL2r), EC 4.3.2.2
   (S)-2-[5-Amino-1-(5-phospho-D-ribosyl)imidazole-4-carboxamido]succinate <-> 5-Amino-1-(5-Phospho-D-ribosyl)imidazole-4-carboxamide + Fumarate  (cytosol)
   Genes: purB [LF82_1774]

20. Adenylsuccinate lyase (ADSL1r), EC 4.3.2.2
   N6-(1,2-Dicarboxyethyl)-AMP <-> AMP + Fumarate  (cytosol)
   Genes: purB [LF82_1774]

21. Fumarate dependent DHORD (DHORDfum), EC 1.3.98.1
   (S)-Dihydroorotate + Fumarate -> Orotate + Succinate  (cytosol)

22. Phosphoribosylaminoimidazolesuccinocarboxamide synthase (PRASCSi_copy2), EC 6.3.2.6
   5-amino-1-(5-phospho-D-ribosyl)imidazole-4-carboxylate + L-Aspartate + ATP <-> (S)-2-[5-Amino-1-(5-phospho-D-ribosyl)imidazole-4-carboxamido]succinate + ADP + H+ + Phosphate  (cytosol)
   Genes: purC [LF82_1775]

23. Adenylosuccinate synthase (ADSS), EC 6.3.4.4
   L-Aspartate + GTP + IMP -> N6-(1,2-Dicarboxyethyl)-AMP + GDP + 2 H+ + Phosphate  (cytosol)
   Genes: purA [LF82_1773]

24. GMP reductase (GMPR), EC 1.7.1.7
   GMP + 2 H+ + Nicotinamide adenine dinucleotide phosphate - reduced -> IMP + Nicotinamide adenine dinucleotide phosphate + Ammonium  (cytosol)
   Genes: guac [LF82_0955]

25. IMP dehydrogenase (IMPD), EC 1.1.1.205
   H2O + IMP + Nicotinamide adenine dinucleotide -> H+ + Nicotinamide adenine dinucleotide - reduced + Xanthosine 5'-phosphate  (cytosol)
   Genes: guaB [LF82_0954]

26. GMP synthase (GMPS2), EC 6.3.5.2
   ATP + L-Glutamine + H2O + Xanthosine 5'-phosphate -> AMP + L-Glutamate + GMP + 2 H+ + Diphosphate  (cytosol)
   Genes: guaA [LF82_0953]